Relations of Homo sapiens CCNA2 in Comparative Toxicogenomics Database, through Pathway Commons
Pathway Commons computed the links between genes from records about chemicals. Many just mean that two genes share a chemical or a treatment in the cited papers.

CCNA2 has its expression controlled by CDKN1A [PMID 32562082]; E2F2 [PMID 20100483]; ESR1 [PMID 18310284]; ESR2 [PMID 18310284, 19434490]; IFNA1 [PMID 20370541]; IFNA13 [PMID 20370541]; IL2 [PMID 12421932]; INS [PMID 28628672]; NEDD4L [PMID 35654123]; PDGFB; PTPN11 [PMID 32417439]; RB1 [PMID 20473330, 22751436]; TGFB1; TP53 [PMID 15546879].
CCNA2 has its state changed by ABCB1 [PMID 15861398, 16537896]; ABCG2 [PMID 16537896, 19232821]; AKR1B1 [PMID 16537896, 37257577]; ALDH1A1 [PMID 12012012, 27793605]; ALDH1A2 [PMID 10862743, 12012012, 12547725, 16166285, 16368932, 16818722 and 4 more]; ALDH1A3 [PMID 12012012, 16207763, 16836633, 17473173, 17526768, 18831967 and 1 more]; AQP7 [PMID 11972053, 32406909]; AQP9 [PMID 11972053, 19341753, 32406909]; AS3MT [PMID 28537708, 32406909]; CTSL [PMID 23968587, 32406909]; CYP26A1 [PMID 12012012, 18059332]; CYP26B1 [PMID 12012012, 29379198]; GSTO1 [PMID 16930657, 32406909]; HCAR2 [PMID 12012012, 16386710]; HCAR3 [PMID 12012012, 16386710]; HMOX1 [PMID 12012012, 21660147]; PNP [PMID 12928150, 19248796, 32406909]; PPARG [PMID 12012012]; PTGDS [PMID 12012012, 16386710]; PTGS1 [PMID 12012012, 16386710]; RB1 [PMID 20100483, 21367843]; RDH10 [PMID 12012012, 16982809]; SDR16C5 [PMID 12012012, 27793605]; SLC22A4 [PMID 16537896, 37453608]; SLC22A5 [PMID 16537896, 37453608].
CCNA2 has its state changed by SLC29A4 [PMID 16537896, 37453608]; SLC31A1 [PMID 12012012, 21592546, 25594011]; SLC9A1 [PMID 16537896]; SLCO1B1 [PMID 16479312, 32406909].
CCNA2 is affected by (+)-Tetrandrine [PMID 31255635]; (20R)-protopanaxadiol [PMID 31805304]; 15-deoxy-delta(12,14)-prostaglandin J2 [PMID 15729575]; 17beta-estradiol [PMID 11861973, 15072547, 15642790, 15845746, 16474171, 17445807 and 11 more]; 17beta-hydroxy-17-methylestra-4,9,11-trien-3-one [PMID 19318562]; 17beta-hydroxy-5alpha-androstan-3-one [PMID 15647840]; 2,2',4,4',5,5'-hexachlorobiphenyl [PMID 23146750]; 2,2',4,4'-Tetrabromodiphenyl ether [PMID 26988655, 30294300, 31173147]; 2,3,7,8-tetrachlorodibenzodioxine [PMID 15667827, 16120747, 16714409, 19770486, 21802500, 22298810 and 5 more]; 2,3-dimethoxynaphthalene-1,4-dione [PMID 19031421]; 2-methoxy-17beta-estradiol [PMID 23967052]; 2-palmitoylglycerol [PMID 37199045]; 3,3',4,4',5-pentachlorobiphenyl [PMID 23146750, 23196670]; 3,3',5-triiodo-L-thyronine [PMID 16021636]; 3-isobutyl-1-methyl-7H-xanthine [PMID 28628672]; 4,4'-dihydroxystilbene [PMID 19496085]; 4,4'-sulfonyldiphenol [PMID 30684532]; 4-hydroxynon-2-enal [PMID 12419474, 19191707]; 4-hydroxyphenyl retinamide [PMID 16540676]; 5-azacytidine [PMID 18720364, 20823114]; 5-fluorouracil [PMID 15205334, 15546879, 16557594]; 6-O-methylguanine [PMID 29666243]; 9-cis-retinoic acid [PMID 11348869]; AICA ribonucleotide [PMID 12730239]; Arsenic [PMID 11134558, 31739468].
CCNA2 is affected by Arsenic Trioxide [PMID 12480548, 20458559, 25174355, 28786057]; Aspidin [PMID 23628508]; Bisphenol B [PMID 32387340]; Butylparaben [PMID 24481588]; CD437 [PMID 10766194]; Cinobufagin [PMID 21215801]; Cirsimarin [PMID 35710092]; Copper [PMID 15367699, 20971185]; Delta(9)-tetrahydrocannabinol [PMID 17934890, 18454173]; FREE Fe [PMID 31739468]; GW 4064 [PMID 31437187]; Glyphosate [PMID 31295307]; Indeno[1,2,3-cd]pyrene [PMID 32251684]; Iron [PMID 31739468]; LY294002 [PMID 17148679]; Licochalcone B [PMID 24384411]; N(alpha)-methyl-L-tryptophan [PMID 31054353]; N-Nitrosopyrrolidine [PMID 32234424]; N-acetyl-L-cysteine [PMID 28506552]; N-methyl-4-phenylpyridinium [PMID 24810058]; N-methyl-N-nitrosourea [PMID 15870882]; Nicotine [PMID 18448488, 20106947]; PP2 [PMID 25616260]; Pentoxifylline [PMID 8463339]; PhIP [PMID 10728688, 16120219].
CCNA2 is affected by Resveratrol [PMID 11481417, 11507064, 11895924, 15583814, 15767336, 16761963 and 8 more]; Rosiglitazone [PMID 15729575]; SP2509 [PMID 29581250]; Salinomycin [PMID 34806536]; TDZD-8 [PMID 17440966]; Tylophorine [PMID 19284764]; Y-27632 [PMID 32417439]; Zinc deficiency [PMID 22171008]; acetylsalicylic acid [PMID 23799623]; afimoxifene [PMID 15072547]; aflatoxin B1 [PMID 20106945]; aflatoxin M1 [PMID 30928695]; all-trans-retinoic acid [PMID 11348869, 12012012, 12421932, 16517207, 17138961, 33167477 and 1 more]; allose [PMID 18930000]; alvocidib [PMID 16731754]; amsacrine [PMID 11774253]; andrographolide [PMID 18619950]; anthracene [PMID 28803881]; antimycin A [PMID 12730239, 33512557]; aphidicolin [PMID 14738865]; aristolochic acid A [PMID 33212167]; arotinoid acid [PMID 11348869, 12421932]; arsenite(3-) [PMID 18929588, 31646340, 32406909]; atrazine [PMID 22378314, 25616260, 31315571]; azathioprine [PMID 22623647].
CCNA2 is affected by baicalein [PMID 21457722]; baicalin [PMID 21457722]; belinostat [PMID 19606018]; benzo[a]pyrene [PMID 16120219, 16269432, 17942131, 19770486, 20064835, 21569818 and 4 more]; benzo[a]pyrene diol epoxide I [PMID 19150397, 20382639]; benzo[b]fluoranthene [PMID 16269432]; bicalutamide [PMID 15887248]; bis(2-chloroethyl) sulfide [PMID 25102026, 33491125]; bis(2-ethylhexyl) phthalate [PMID 31163220, 31211961]; bisphenol A [PMID 16474171, 21277958, 21786754, 21826169, 23222814, 24156707 and 15 more]; cadmium atom [PMID 21120746, 31646340]; cadmium dichloride [PMID 20054826]; calcitriol [PMID 21592394]; camptothecin [PMID 30581319]; cannabidiol [PMID 32992648, 36519830]; capsaicin [PMID 19939880]; ciglitazone [PMID 21080969]; cilostazol [PMID 15723965]; cisplatin [PMID 12012012, 21151649, 21592546, 21858171, 27514524, 32562082 and 1 more]; clofibrate [PMID 21080969]; cobalt dichloride [PMID 19320972, 19376846, 24386269]; cocaine [PMID 18593214]; copper(II) oxide [PMID 22077320]; copper(II) sulfate [PMID 19549813]; coumarin [PMID 35688186].
CCNA2 is affected by coumestrol [PMID 18310284, 20623010]; cryptolepine [PMID 16120219]; cucurbitacin I [PMID 24858077]; curcumin [PMID 23222814]; cycloheximide [PMID 15072547]; cyclosporin A [PMID 17942131, 19159671, 20106945, 21632981, 25562108]; cylindrospermopsin [PMID 30905859]; daidzein [PMID 21161820]; deguelin [PMID 33512557]; desferrioxamine B [PMID 11468187]; dexamethasone [PMID 23137833, 28628672]; diallyl trisulfide [PMID 34995734]; dibutyl phthalate [PMID 36828243]; diethyl sulfate [PMID 23887207]; dioscin [PMID 33359023]; dioxygen [PMID 27103661, 32992648]; disodium selenite [PMID 24383545]; disulfiram [PMID 15367699]; doxazosin [PMID 15371785]; doxorubicin [PMID 15205334, 16036217, 16284694, 16537896, 17390037, 22751436 and 3 more]; entinostat [PMID 15059916]; equol [PMID 16865672]; etoposide [PMID 16120219, 17390037]; everolimus [PMID 16856892]; farnesol [PMID 17138864].
CCNA2 is affected by fisetin [PMID 28181380]; fluorotelomer alcohol [PMID 30794351]; fluoxetine [PMID 18371935]; folic acid [PMID 24657277, 25841994, 30581319]; formaldehyde [PMID 23649840]; fulvestrant [PMID 15072547, 19016759, 21367843, 31646340]; gamma-linolenic acid [PMID 15318936]; genistein [PMID 16474171, 16865672, 18214933, 18847459, 21161820]; geraniol [PMID 17138864, 27683099]; glutathione [PMID 35007525]; glycitein [PMID 21161820]; gossypin [PMID 30536456]; hydrogen peroxide [PMID 12414654, 12419474, 23410634]; hydroxyurea [PMID 11468187]; imatinib methanesulfonate [PMID 19208803]; indometacin [PMID 28628672]; irinotecan [PMID 15956246]; ivermectin [PMID 32959892]; lamivudine [PMID 15784690]; lapatinib [PMID 25221644]; lead(0) [PMID 31636367]; leflunomide [PMID 28988120]; lipopolysaccharide [PMID 28070326]; lithium chloride [PMID 17440966]; lucanthone [PMID 21148553].
CCNA2 is affected by luteolin [PMID 22926442]; luteolin 7-O-beta-D-glucoside [PMID 34165247]; malathion [PMID 30769050]; mechlorethamine [PMID 8463339]; menadione [PMID 12414654, 23410634]; methcathinone [PMID 22303338]; methotrexate [PMID 23799623, 24657277]; methyl methanesulfonate [PMID 23649840, 26011545, 30581319]; methylmercury compound [PMID 22101983]; methylparaben [PMID 24481588]; metolachlor [PMID 23084262]; mifepristone [PMID 17545545]; naphthalene [PMID 28803881]; nickel atom [PMID 25583101]; nobiletin [PMID 23321314]; ochratoxin A [PMID 29098329]; omacetaxine mepesuccinate [PMID 31726078]; organotin compound [PMID 32525019]; orlistat [PMID 30667213]; ouabain [PMID 21215801]; oxaliplatin [PMID 15204521]; ozone [PMID 32992648]; palbociclib [PMID 20100483, 20473330, 21367843, 21593195, 22751436, 22869556 and 3 more]; paracetamol [PMID 17942131, 26690555, 33387578]; parathion [PMID 17622325].
CCNA2 is affected by perfluorononanoic acid [PMID 32588087]; perfluorooctanoic acid [PMID 32068100, 35346789, 36326898]; perillyl alcohol [PMID 17138864]; phenanthrene [PMID 28803881]; phenethyl isothiocyanate [PMID 26678675]; phenol [PMID 19293009]; phorbol 13-acetate 12-myristate [PMID 12421932, 15949478, 19031421]; phytoestrogen [PMID 18310284]; picoxystrobin [PMID 33512557]; pinosylvin [PMID 23333577]; pioglitazone [PMID 15729575]; piroxicam [PMID 21858171]; polychlorobiphenyl [PMID 16474171]; potassium dichromate [PMID 23718831]; propanal [PMID 26079696]; propylparaben [PMID 24481588]; pyrene [PMID 28803881]; pyrimidifen [PMID 33512557]; pyrimidines [PMID 25281741]; quercetin [PMID 20803121, 21632981, 25293876, 27514524]; quinazolines [PMID 25281741]; raloxifene hydrochloride [PMID 17445807]; ribavirin [PMID 33577917]; ritonavir [PMID 19386116]; romidepsin [PMID 15014036].
CCNA2 is affected by rotenone [PMID 33512557]; rubimaillin [PMID 35007525]; seliciclib [PMID 20100483, 21417417]; silicon dioxide [PMID 23806026]; silver(1+) nitrate [PMID 22831968]; simvastatin [PMID 17428261]; sirolimus [PMID 7503980, 8419408, 19016759, 19505958]; sodium arsenite [PMID 17879257, 29301061, 34032870]; sodium azide [PMID 12730239]; stilben-4-ol [PMID 19496085]; sulindac [PMID 16488075]; sunitinib [PMID 31533062]; tamoxifen [PMID 19434490]; tebufenpyrad [PMID 33512557]; teriflunomide [PMID 12181422]; tert-butyl hydroperoxide [PMID 12414654, 12419474, 15336504, 23410634]; testosterone [PMID 21592394]; thalidomide [PMID 18720364]; thapsigargin [PMID 22378314]; titanium dioxide [PMID 23825117, 30910687]; trabectedin [PMID 15961672]; trichostatin A [PMID 15179185, 28542535]; troglitazone [PMID 15729575, 19140230]; tunicamycin [PMID 22378314, 29453283]; valproic acid [PMID 15901671, 23179753, 26378038, 27188386, 28001369].
CCNA2 is affected by vorinostat [PMID 19875160]; wogonin [PMID 21457722]; xanthohumol [PMID 35229981]; zidovudine [PMID 15784690, 20370541]; zoledronic acid [PMID 24714768].
CCNA2 is in a complex with CDK2 [PMID 8475101, 12006500, 14681455, 16009130]; ELAVL1; G3BP1; RB1; RBL1 [PMID 1531040, 12096339]; RBL2; SIN3B.